ALDOA: innate immunity interactions
Curated in InnateDB. Organism: Homo sapiens.

- SUZ12 physically associates with ALDOA (physical association). anti bait coimmunoprecipitation, epithelial cell, prostate gland, PMID 24457600